Type: synthetic organic

Targets:
- beta adrenergic receptor kinase 1 [GRK2] (inhibitor, inhibition, selective; pIC50 7.3; human; PMID 21596927)
- beta adrenergic receptor kinase 2 [GRK3] (inhibitor, inhibition, selective; pIC50 7.5; human; PMID 21596927)

Ligand: compound 101 [PMID: 21596927]